Curated chemical-gene interactions, Comparative Toxicogenomics Database
Organism: Mus musculus

The compound results in increased expression of mRNA:
- Cyp2b10 (PMID 11075820)
- Cyp2b9 (PMID 7771797)
- Nr1i3 (PMID 16929008)

The compound binds to protein:
- Esr1 (PMID 11162928)
- Nr1i3 (PMID 23015691)

The compound results in increased phosphorylation of protein:
- Mapk1, Mapk3 (PMID 20950447)

The compound affects the localization of protein:
- Esr2 (PMID 20950447)

The compound affects the localization of mRNA:
- Nr1i3 (PMID 11075820)

The compound results in increased activity of protein:
- Nr1i3 (PMID 11075820)

The compound results in increased secretion of protein:
- Prl (PMID 20950447)

Interactions in context:
- the compound promotes the reaction [Tetrachlorodibenzodioxin results in increased activity of CYP1A1 protein] (PMID 12093619)
- the compound inhibits the reaction [LEPR gene mutant form inhibits the reaction [EGFR protein results in increased phosphorylation of EGFR protein]] (PMID 1753381)
- the compound inhibits the reaction [LEPR gene mutant form results in decreased expression of EGFR mRNA] (PMID 1753381)
- HSD17B12 protein results in increased metabolism of the compound (PMID 17641292)
- the compound promotes the reaction [Lipopolysaccharides results in increased expression of IL6 protein] (PMID 8979148)
- 4-ethylphenol inhibits the reaction [the compound results in increased phosphorylation of MAPK1 protein] (PMID 20950447)
- 4-nonylphenol inhibits the reaction [the compound results in increased phosphorylation of MAPK1 protein] (PMID 20950447)
- 4-octylphenol inhibits the reaction [the compound results in increased phosphorylation of MAPK1 protein] (PMID 20950447)
- 4-propylphenol inhibits the reaction [the compound results in increased phosphorylation of MAPK1 protein] (PMID 20950447)
- bisphenol A inhibits the reaction [the compound results in increased phosphorylation of MAPK1 protein] (PMID 20950447)
- 4-ethylphenol inhibits the reaction [the compound results in increased phosphorylation of MAPK3 protein] (PMID 20950447)
- 4-nonylphenol inhibits the reaction [the compound results in increased phosphorylation of MAPK3 protein] (PMID 20950447)
- 4-octylphenol inhibits the reaction [the compound results in increased phosphorylation of MAPK3 protein] (PMID 20950447)
- 4-propylphenol inhibits the reaction [the compound results in increased phosphorylation of MAPK3 protein] (PMID 20950447)
- bisphenol A inhibits the reaction [the compound results in increased phosphorylation of MAPK3 protein] (PMID 20950447)
- the compound promotes the reaction [NR1I3 protein binds to NCOA1 protein] (PMID 23015691)
- the compound binds to and results in increased activity of NR1I3 protein (PMID 23015691)
- the compound inhibits the reaction [KN 62 results in decreased activity of NR1I3 protein] (PMID 11075820)
- the compound inhibits the reaction [Progesterone results in decreased activity of NR1I3 protein] (PMID 11075820)
- 4-ethylphenol inhibits the reaction [the compound results in increased secretion of PRL protein] (PMID 20950447)
- 4-nonylphenol inhibits the reaction [the compound results in increased secretion of PRL protein] (PMID 20950447)
- 4-octylphenol affects the reaction [the compound results in increased secretion of PRL protein] (PMID 20950447)
- 4-propylphenol affects the reaction [the compound results in increased secretion of PRL protein] (PMID 20950447)
- bisphenol A inhibits the reaction [the compound results in increased secretion of PRL protein] (PMID 20950447)
- the compound inhibits the reaction [1-Methyl-4-phenyl-1,2,3,6-tetrahydropyridine results in decreased expression of SLC18A2 protein] (PMID 16011487)
- the compound inhibits the reaction [1-Methyl-4-phenyl-1,2,3,6-tetrahydropyridine results in decreased activity of SLC6A3 protein] (PMID 16011487)
- SULT4A1 protein results in increased metabolism of the compound (PMID 12039030)

Effects on cell and tissue processes:
- [perfluorooctanoic acid results in decreased estrone secretion] which results in decreased secretion of the compound, in Ovarian Follicle (PMID 35104888)
- [mono-(2-ethylhexyl)phthalate affects hormone secretion] which results in decreased secretion of the compound, in Follicular Fluid (PMID 25810477)

Compound: Estrone (MeSH D004970)
